Apoptosis leads to Neuroinflammation
Key event relationship 3257, AOP-Wiki
Upstream event: Apoptosis
Downstream event: Neuroinflammation

Part of:
- Binding and activation of GPER leading to learning and memory impairments (AOP 535)